Compound: Reticuline
KEGG compound C12328
Also called: (R,S)-Reticuline

## Properties
  Formula: C19H23NO4
  Exact mass: 329.1627
  Mol weight: 329.39

## Cross-references
  CAS: 485-19-8
  PubChem: 582718
  KNApSAcK: C00001910
  NIKKAJI: J12.961E
